Copper Sulfate
Mus musculus, Comparative Toxicogenomics Database, MeSH D019327

Copper Sulfate results in increased expression of mRNA:
- Abca7, Adgrb2, Adh4, Arhgap32, Arsg, Basp1, Camk1d, Capn6, Castor2, Cd9, Cdh1, Cenpe, Cirbp, Ckm, Cldn2, Cobl, Col15a1, Cox20, Cyp7b1, Ddc, Dhx58, Dnajc12, Eepd1, Eri3, Ethe1, Fam149a, Fam163b, Galt, Gbf1, Gbp9, Gmppb, Gpr12, Hsd3b5, Ifi47, Ihh, Ikbke, Insc, Klf5, Lama5, Lmcd1, Lrtm1, Mal2, Matk, Mob3b, Mvd, Mybph, Ngfr, Niban2, Or5b99, Pcsk9, Prok1, Psen2, Rin2, Rnf152, Rpl39, S100a10, Sc5d, Sdr42e1, Septin9, Sgk2, Slc66a1, Snx7, Spon2, Svil, Tbx5, Tgm3, Thra, Tnk2, Trib3, Tsc22d1, Tspan13, Ugt2a3, Veph1, Wars2 (PMID 18579281)
- Acta2, Cdh2, Col1a2, Mapk1, Mapk14, Mapk3, Mapk8, Smad2, Tgfb1, Vim (PMID 33744278)
- Casp1, Gsdmd, Nfe2l2, Nqo1, Pycard (PMID 37353053)
- Bax, Fos, Gapdh, Trp53 (PMID 25216733)
- Dnm1l, Fis1 (PMID 38124272)
- Srxn1 (PMID 22003191)

Copper Sulfate results in decreased expression of mRNA:
- Acap3, Ace2, Alpi, Apoe, Asl, Bglap3, Bnipl, Capn6, Cbx3, Clca4a, Far1, Fbxo31, Fkbp5, Fmo2, Gde1, Got1, Gpm6a, Gpr85, Hmox1, Hspa8, Hspb1, Hsph1, Il1r1, Ivns1abp, Limch1, Lpar4, Lpin1, Mafb, Map3k5, Mbd1, Mboat2, Med1, Mt1, Ndrg4, Nip7, Nrg4, Ogn, Pck1, Pfkp, Plin4, Pnpla2, Por, Ppfibp1, Ppp1r3a, Ppp1r3g, Ptp4a1, Rapgef4, Retreg1, Rprd1a, Saa1, Sema3c, Slc25a32, Slc39a14, Slc6a15, Slc7a2, Sorbs3, St3gal5, Tbc1d8, Tcea2, Tmem106b, Tom1l2, Trak2, Twist2, Usp2, Vamp1, Vcam1, Zfp788, Zfp871 (PMID 18579281)
- Mfn1, Mfn2, Nrf1, Ppargc1a, Tfam (PMID 38124272)
- Creb1, Keap1, Prkaca (PMID 37353053)
- Bcl2 (PMID 25216733)
- Cdh1 (PMID 33744278)

Copper Sulfate results in increased expression of protein:
- Gsdmd, Hspa5, Nfe2l2, Nlrp3, Pde4b, Pde4d (PMID 37353053)
- Acta2, Cdh2, Col1a1, Tgfb1, Vim (PMID 33744278)
- Dnm1l, Fis1 (PMID 38124272)
- Hmox1, Nqo1 (PMID 25749341)

Copper Sulfate results in decreased expression of protein:
- Mfn1, Mfn2, Nrf1, Ppargc1a, Tfam (PMID 38124272)
- Drd1, Gpx1, Keap1, Prkaca (PMID 37353053)
- Cdh1 (PMID 33744278)

Copper Sulfate results in increased phosphorylation of protein:
- Mapk1, Mapk3, Mapk8, Smad2, Smad3 (PMID 33744278)

Copper Sulfate results in increased secretion of protein:
- Il18, Il1b, Ldha (PMID 37353053)

Copper Sulfate results in decreased activity of protein:
- Slc31a1 (PMID 20631178)
- Tet1 (PMID 26362317)

Copper Sulfate results in increased cleavage of mRNA:
- Casp1 (PMID 37353053)

Copper Sulfate results in decreased phosphorylation of protein:
- Creb1 (PMID 37353053)

Interactions in context:
- [Copper Sulfate results in increased abundance of Copper] which results in increased expression of AIF1 protein (PMID 36775208)
- APOE protein inhibits the reaction [Copper Sulfate results in increased expression of HMOX1 protein] (PMID 25749341)
- APOE protein inhibits the reaction [Copper Sulfate results in increased expression of NQO1 protein] (PMID 25749341)
- APOE protein mutant form affects the susceptibility to Copper Sulfate (PMID 9568736)
- APOE protein mutant form results in increased susceptibility to Copper Sulfate (PMID 9409251)
- [Copper Sulfate results in increased abundance of Copper] which results in increased expression of ATG3 mRNA (PMID 31491480)
- [Copper Sulfate results in increased abundance of Copper] which results in increased expression of ATG5 mRNA (PMID 31491480)
- [Copper Sulfate results in increased abundance of Copper] which results in increased expression of ATG5 protein (PMID 31491480)
- [Copper Sulfate results in increased abundance of Copper] which results in increased expression of BAX mRNA (PMID 31491480)
- [Copper Sulfate results in increased abundance of Copper] which results in increased expression of BAX protein (PMID 31491480)
- [Copper Sulfate results in increased abundance of Copper] which results in decreased expression of BCL2 mRNA (PMID 31491480)
- [Copper Sulfate results in increased abundance of Copper] which results in decreased expression of BCL2 protein (PMID 31491480)
- [Copper Sulfate results in increased abundance of Copper] which results in increased expression of BECN1 protein (PMID 31491480)
- roflupram inhibits the reaction [Copper Sulfate results in increased cleavage of CASP1 mRNA] (PMID 37353053)
- roflupram inhibits the reaction [Copper Sulfate results in increased expression of CASP1 mRNA] (PMID 37353053)
- [Copper Sulfate results in increased abundance of Copper] which results in increased expression of CASP3 mRNA (PMID 31491480)
- [Copper Sulfate results in increased abundance of Copper] which results in increased expression of CASP3 protein (PMID 31491480)
- [Copper Sulfate results in increased abundance of Copper] which results in increased expression of CASP8 mRNA (PMID 31491480)
- [Copper Sulfate results in increased abundance of Copper] which results in increased expression of CASP8 protein (PMID 31491480)
- [Copper Sulfate results in increased abundance of Copper] which results in increased activity of CAT protein (PMID 31491480)
- Copper Sulfate inhibits the reaction [Triethylenephosphoramide results in increased expression of CCS protein] (PMID 19039664)
- N-(2-(4-bromocinnamylamino)ethyl)-5-isoquinolinesulfonamide promotes the reaction [Copper Sulfate results in decreased expression of CREB1 mRNA] (PMID 37353053)
- roflupram inhibits the reaction [Copper Sulfate results in decreased expression of CREB1 mRNA] (PMID 37353053)
- roflupram inhibits the reaction [Copper Sulfate results in decreased phosphorylation of CREB1 protein] (PMID 37353053)
- Copper Sulfate inhibits the reaction [SLC31A1 gene mutant form inhibits the reaction [FGF2 protein results in increased phosphorylation of MAPK1 protein]] (PMID 22842628)
- Copper Sulfate inhibits the reaction [SLC31A1 gene mutant form inhibits the reaction [FGF2 protein results in increased phosphorylation of MAPK3 protein]] (PMID 22842628)
- [Copper Sulfate results in increased abundance of Copper] which results in increased expression of GFAP protein (PMID 36775208)
- N-(2-(4-bromocinnamylamino)ethyl)-5-isoquinolinesulfonamide inhibits the reaction [roflupram inhibits the reaction [Copper Sulfate results in decreased expression of GPX1 protein]] (PMID 37353053)
- roflupram inhibits the reaction [Copper Sulfate results in decreased expression of GPX1 protein] (PMID 37353053)
- N-(2-(4-bromocinnamylamino)ethyl)-5-isoquinolinesulfonamide promotes the reaction [Copper Sulfate results in increased expression of GSDMD mRNA] (PMID 37353053)
- N-(2-(4-bromocinnamylamino)ethyl)-5-isoquinolinesulfonamide promotes the reaction [Copper Sulfate results in increased expression of GSDMD protein] (PMID 37353053)
- roflupram inhibits the reaction [Copper Sulfate results in increased expression of GSDMD protein] (PMID 37353053)
- Acetylcysteine inhibits the reaction [Copper Sulfate results in increased expression of HMOX1 protein] (PMID 37353053)
- N-(2-(4-bromocinnamylamino)ethyl)-5-isoquinolinesulfonamide promotes the reaction [Copper Sulfate results in increased secretion of IL18 protein] (PMID 37353053)
- N-(2-(4-bromocinnamylamino)ethyl)-5-isoquinolinesulfonamide promotes the reaction [Copper Sulfate results in increased secretion of IL1B protein] (PMID 37353053)
- Acetylcysteine inhibits the reaction [Copper Sulfate results in decreased expression of KEAP1 mRNA] (PMID 37353053)
- Acetylcysteine inhibits the reaction [Copper Sulfate results in decreased expression of KEAP1 protein] (PMID 37353053)
- roflupram inhibits the reaction [Copper Sulfate results in decreased expression of KEAP1 mRNA] (PMID 37353053)
- [Copper Sulfate results in increased abundance of Copper] which results in increased expression of MAP1LC3A protein (PMID 31491480)
- [Copper Sulfate results in increased abundance of Copper] which results in increased expression of MAP1LC3B mRNA (PMID 31491480)
- [Copper Sulfate results in increased abundance of Copper] which results in increased expression of MAP1LC3B protein (PMID 31491480)
- Acetylcysteine inhibits the reaction [Copper Sulfate results in increased expression of NFE2L2 mRNA] (PMID 37353053)
- Acetylcysteine inhibits the reaction [Copper Sulfate results in increased expression of NFE2L2 protein] (PMID 37353053)
- NFE2L2 protein affects the reaction [Copper Sulfate results in increased expression of SRXN1 mRNA] (PMID 22003191)
- roflupram inhibits the reaction [Copper Sulfate results in increased expression of NFE2L2 mRNA] (PMID 37353053)
- N-(2-(4-bromocinnamylamino)ethyl)-5-isoquinolinesulfonamide promotes the reaction [Copper Sulfate results in increased expression of NLRP3 protein] (PMID 37353053)
- roflupram inhibits the reaction [Copper Sulfate results in increased expression of NLRP3 protein] (PMID 37353053)
- Acetylcysteine inhibits the reaction [Copper Sulfate results in increased expression of NQO1 mRNA] (PMID 37353053)
- Acetylcysteine inhibits the reaction [Copper Sulfate results in increased expression of NQO1 protein] (PMID 37353053)
- N-(2-(4-bromocinnamylamino)ethyl)-5-isoquinolinesulfonamide promotes the reaction [Copper Sulfate results in increased expression of NQO1 mRNA] (PMID 37353053)
- roflupram inhibits the reaction [Copper Sulfate results in increased expression of PDE4B protein] (PMID 37353053)
- N-(2-(4-bromocinnamylamino)ethyl)-5-isoquinolinesulfonamide promotes the reaction [Copper Sulfate results in decreased expression of PRKACA mRNA] (PMID 37353053)
- N-(2-(4-bromocinnamylamino)ethyl)-5-isoquinolinesulfonamide promotes the reaction [Copper Sulfate results in decreased expression of PRKACA protein] (PMID 37353053)
- roflupram inhibits the reaction [Copper Sulfate results in decreased expression of PRKACA mRNA] (PMID 37353053)
- roflupram inhibits the reaction [Copper Sulfate results in decreased expression of PRKACA protein] (PMID 37353053)
- Copper Sulfate results in increased uptake of and affects the localization of PRNP protein (PMID 11994310)
- Filipin inhibits the reaction [Copper Sulfate results in increased uptake of and affects the localization of PRNP protein] (PMID 11994310)
- Nystatin inhibits the reaction [Copper Sulfate results in increased uptake of and affects the localization of PRNP protein] (PMID 11994310)
- PRNP protein binds to Copper Sulfate (PMID 16787422)
- PRNP protein results in decreased susceptibility to Copper Sulfate (PMID 16787422)
- roflupram inhibits the reaction [Copper Sulfate results in increased expression of PYCARD mRNA] (PMID 37353053)
- [Copper Sulfate results in decreased activity of SLC31A1 protein] which results in decreased uptake of Cisplatin (PMID 20631178)
- [Copper Sulfate results in increased abundance of Copper] which results in increased expression of SNCA protein (PMID 36775208)
- [Copper Sulfate results in increased abundance of Copper] which results in increased expression of SQSTM1 mRNA (PMID 31491480)
- [Copper Sulfate results in increased abundance of Copper] which results in increased expression of SQSTM1 protein (PMID 31491480)
- [Acetylcysteine affects the abundance of Reactive Oxygen Species] inhibits the reaction [Copper Sulfate results in increased expression of SRXN1 mRNA] (PMID 22003191)
- Copper Sulfate inhibits the reaction [1-Methyl-4-phenylpyridinium results in decreased activity of TH protein] (PMID 20184101)
- [Copper Sulfate results in increased abundance of Copper] which results in decreased expression of TH protein (PMID 36775208)
- TRPM5 protein affects the susceptibility to Copper Sulfate (PMID 19244541)
- TRPV1 protein affects the susceptibility to Copper Sulfate (PMID 19244541)

Effects on cell and tissue processes:
- Copper Sulfate results in increased activation of cysteine-type endopeptidase activity, in Neurons, Cell Line, Tumor (PMID 25216733)
- leupeptin inhibits the reaction [Copper Sulfate results in increased activation of cysteine-type endopeptidase activity], in Neurons, Cell Line, Tumor (PMID 25216733)
- [Copper Sulfate results in increased abundance of Copper] which affects adult walking behavior (PMID 36775208)
- Copper Sulfate results in increased apoptotic chromosome condensation, in Neurons, Cell Line, Tumor (PMID 25216733)
- [Copper Sulfate results in increased abundance of Copper] which results in increased apoptotic process, in Testis, Germ Cells, Cell Line, Transformed (PMID 31491480)
- [Copper Sulfate results in increased abundance of Copper] which results in decreased ATP biosynthetic process, in Testis, Germ Cells, Cell Line, Transformed (PMID 31491480)
- [Copper Sulfate results in increased abundance of Copper] which results in increased autophagy, in Testis, Germ Cells, Cell Line, Transformed (PMID 31491480)
- Copper Sulfate results in decreased cAMP biosynthetic process, in Dopaminergic Neurons, Cell Line (PMID 37353053)
- N-(2-(4-bromocinnamylamino)ethyl)-5-isoquinolinesulfonamide promotes the reaction [Copper Sulfate results in decreased cAMP biosynthetic process], in Dopaminergic Neurons, Cell Line (PMID 37353053)
- roflupram inhibits the reaction [Copper Sulfate results in decreased cAMP biosynthetic process], in Dopaminergic Neurons, Cell Line (PMID 37353053)
- [Copper Sulfate results in increased abundance of Copper] which results in increased cell population proliferation, in Mesencephalon, Astrocytes (PMID 36775208)
- [[Copper Sulfate results in increased abundance of Copper] which results in increased cell population proliferation] which results in increased expression of GFAP protein, in Mesencephalon, Astrocytes (PMID 36775208)
- Copper Sulfate results in increased collagen fibril organization, in Lung (PMID 33744278)
- [Copper Sulfate results in increased abundance of Copper] which results in decreased glutathione biosynthetic process, in Testis, Germ Cells, Cell Line, Transformed (PMID 31491480)
- Copper Sulfate results in increased inflammatory response, in Lung (PMID 33744278)
- [APOE protein mutant form affects the susceptibility to Copper Sulfate] which results in increased lipid catabolic process, in Plasma (PMID 9568736)
- [[Copper Sulfate results in increased abundance of Copper] which results in increased lipid catabolic process] which results in increased abundance of Malondialdehyde, in Testis, Germ Cells, Cell Line, Transformed, Intracellular Space (PMID 31491480)
- glabridin inhibits the reaction [[APOE protein mutant form affects the susceptibility to Copper Sulfate] which results in increased lipid catabolic process], in Plasma (PMID 9568736)
- Quercetin inhibits the reaction [[APOE protein mutant form affects the susceptibility to Copper Sulfate] which results in increased lipid catabolic process], in Plasma (PMID 9568736)
- APOE protein inhibits the reaction [Copper Sulfate results in increased lipid oxidation], in Liver (PMID 25749341)
- APOE protein inhibits the reaction [Copper Sulfate results in increased lipid oxidation], in Serum (PMID 25749341)
- Copper Sulfate results in increased lipid oxidation, in Liver (PMID 25749341)
- Copper Sulfate results in increased lipid oxidation, in Serum (PMID 25749341)
- [APOE protein mutant form affects the susceptibility to Copper Sulfate] which results in increased lipoprotein oxidation, in Plasma (PMID 9568736)
- [APOE protein mutant form results in increased susceptibility to Copper Sulfate] which results in increased lipoprotein oxidation, in Plasma (PMID 9409251)
- Copper Sulfate results in increased lipoprotein oxidation, in Macrophages, Cell Line (PMID 9409251)
- glabridin inhibits the reaction [[APOE protein mutant form affects the susceptibility to Copper Sulfate] which results in increased lipoprotein oxidation], in Plasma (PMID 9568736)
- Quercetin inhibits the reaction [[APOE protein mutant form affects the susceptibility to Copper Sulfate] which results in increased lipoprotein oxidation], in Plasma (PMID 9568736)
- Quercetin inhibits the reaction [[APOE protein mutant form results in increased susceptibility to Copper Sulfate] which results in increased lipoprotein oxidation], in Plasma (PMID 9409251)
- Quercetin inhibits the reaction [Copper Sulfate results in increased lipoprotein oxidation], in Macrophages, Cell Line (PMID 9409251)
- [Copper Sulfate results in increased abundance of Copper] which results in increased microglial cell activation, in Mesencephalon, Microglia (PMID 36775208)
- [[Copper Sulfate results in increased abundance of Copper] which results in increased microglial cell activation] which results in increased expression of AIF1 protein, in Mesencephalon, Microglia (PMID 36775208)
- [Copper Sulfate results in increased abundance of Copper] which results in increased mitochondrion, in Testis, Germ Cells, Cell Line, Transformed (PMID 31491480)
- Copper Sulfate results in decreased mitochondrion organization, in Liver, Mitochondria (PMID 38124272)
- Copper Sulfate results in increased negative regulation of mitochondrial membrane potential, in Dopaminergic Neurons, Cell Line (PMID 37353053)
- roflupram inhibits the reaction [Copper Sulfate results in increased negative regulation of mitochondrial membrane potential], in Dopaminergic Neurons, Cell Line (PMID 37353053)
- [Copper Sulfate results in increased abundance of Copper] which results in decreased neuron death, in Mesencephalon, Dopaminergic Neurons (PMID 36775208)
- 1,2-bis(2-aminophenoxy)ethane-N,N,N',N'-tetraacetic acid inhibits the reaction [Copper Sulfate results in increased positive regulation of cell death], in Neurons, Cell Line, Tumor (PMID 25216733)
- Copper Sulfate results in increased positive regulation of cell death, in Neurons, Cell Line, Tumor (PMID 25216733)
- Dizocilpine Maleate promotes the reaction [Copper Sulfate results in increased positive regulation of cell death], in Neurons, Cell Line, Tumor (PMID 25216733)
- Glutathione inhibits the reaction [Copper Sulfate results in increased positive regulation of cell death], in Neurons, Cell Line, Tumor (PMID 25216733)
- leupeptin inhibits the reaction [Copper Sulfate results in increased positive regulation of cell death], in Neurons, Cell Line, Tumor (PMID 25216733)
- N-(2-(4-bromocinnamylamino)ethyl)-5-isoquinolinesulfonamide promotes the reaction [Copper Sulfate results in increased positive regulation of cell death], in Neurons, Cell Line, Tumor (PMID 25216733)
- Nifedipine promotes the reaction [Copper Sulfate results in increased positive regulation of cell death], in Neurons, Cell Line, Tumor (PMID 25216733)
- Quercetin inhibits the reaction [Copper Sulfate results in increased positive regulation of cell death], in Neurons, Cell Line, Tumor (PMID 25216733)
- U 0126 promotes the reaction [Copper Sulfate results in increased positive regulation of cell death], in Neurons, Cell Line, Tumor (PMID 25216733)
- Copper Sulfate results in increased positive regulation of dopamine secretion, in Dopaminergic Neurons, Cell Line (PMID 37353053)
- Acetylcysteine inhibits the reaction [Copper Sulfate results in increased positive regulation of lipid catabolic process], in Dopaminergic Neurons, Cell Line (PMID 37353053)
- Copper Sulfate results in increased positive regulation of lipid catabolic process, in Dopaminergic Neurons, Cell Line (PMID 37353053)
- roflupram inhibits the reaction [Copper Sulfate results in increased positive regulation of lipid catabolic process], in Dopaminergic Neurons, Cell Line (PMID 37353053)
- Copper Sulfate inhibits the reaction [bathocuproine sulfonate results in decreased positive regulation of melanin biosynthetic process], in Melanocytes, Cell Line, Tumor (PMID 25337692)
- Copper Sulfate inhibits the reaction [Phenylthiourea results in decreased positive regulation of melanin biosynthetic process], in Melanocytes, Cell Line, Tumor (PMID 25337692)
- Acetylcysteine inhibits the reaction [Copper Sulfate results in increased positive regulation of reactive oxygen species biosynthetic process], in Dopaminergic Neurons, Cell Line (PMID 37353053)
- Copper Sulfate results in increased positive regulation of reactive oxygen species biosynthetic process, in Neurons, Cell Line, Tumor (PMID 25216733)
- Copper Sulfate results in increased positive regulation of reactive oxygen species biosynthetic process, in Dopaminergic Neurons, Cell Line (PMID 37353053)
- [Copper Sulfate results in increased positive regulation of reactive oxygen species biosynthetic process] which results in decreased abundance of Adenosine Triphosphate, in Neurons, Cell Line, Tumor (PMID 25216733)
- [Copper Sulfate results in increased positive regulation of reactive oxygen species biosynthetic process] which results in decreased abundance of Glutathione, in Neurons, Cell Line, Tumor (PMID 25216733)
- roflupram inhibits the reaction [Copper Sulfate results in increased positive regulation of reactive oxygen species biosynthetic process], in Dopaminergic Neurons, Cell Line (PMID 37353053)
- APOE protein inhibits the reaction [Copper Sulfate results in decreased positive regulation of superoxide dismutase activity], in Liver (PMID 25749341)
- APOE protein inhibits the reaction [Copper Sulfate results in decreased positive regulation of superoxide dismutase activity], in Serum (PMID 25749341)
- Copper Sulfate results in decreased positive regulation of superoxide dismutase activity, in Liver (PMID 25749341)
- Copper Sulfate results in decreased positive regulation of superoxide dismutase activity, in Serum (PMID 25749341)
- [Copper Sulfate results in increased abundance of Copper] which results in increased protein lipidation, in Mesencephalon (PMID 36775208)
- [Copper Sulfate results in increased abundance of Copper] which results in increased protein nitrosylation, in Mesencephalon (PMID 36775208)
- [[Copper Sulfate results in increased abundance of Copper] which results in increased protein nitrosylation] which results in increased abundance of 3-nitrotyrosine, in Mesencephalon (PMID 36775208)
- [Copper Sulfate results in increased abundance of Copper] which results in increased protein ubiquitination, in Mesencephalon (PMID 36775208)
- [Copper Sulfate results in increased abundance of Copper] which results in increased reactive oxygen species biosynthetic process, in Testis, Germ Cells, Cell Line, Transformed, Intracellular Space (PMID 31491480)
- [Copper Sulfate results in increased abundance of Copper] which affects regulation of cell size, in Testis, Germ Cells, Cell Line, Transformed (PMID 31491480)
- [Copper Sulfate results in increased abundance of Copper] which affects regulation of mitochondrial membrane potential, in Testis, Germ Cells, Cell Line, Transformed, Mitochondria (PMID 31491480)
- [Copper Sulfate results in increased abundance of Copper] which results in increased vacuole organization, in Testis, Germ Cells, Cell Line, Transformed (PMID 31491480)
